L-isoleucine biosynthesis in Solibacter usitatus (strain Ellin6076)

Class: Amino-acid biosynthesis

Sub-pathway: L-isoleucine from 2-oxobutanoate
Step 2 of 4: Ketol-acid reductoisomerase (NADP(+)), gene ilvC (Acid_0178), UniProt Q02CM4, EC 1.1.1.86
  (2R)-2,3-dihydroxy-3-methylbutanoate + NADP(+) = (2S)-2-acetolactate + NADPH + H(+) [RHEA:22068]
  (2R,3R)-2,3-dihydroxy-3-methylpentanoate + NADP(+) = (S)-2-ethyl-2-hydroxy-3-oxobutanoate + NADPH + H(+) [RHEA:13493]
  Cofactors: Mg(2+)
  Evidence for the pathway: by sequence model
